Pathway figure: Anti-diabetic Drug Gliquidone Modulates Lipopolysaccharide-Mediated Microglial Neuroinflammatory Responses by Inhibiting the NLRP3 Inflammasome
Paper: The Anti-diabetic Drug Gliquidone Modulates Lipopolysaccharide-Mediated Microglial Neuroinflammatory Responses by Inhibiting the NLRP3 Inflammasome. Jieun Kim, et al. Front Aging Neurosci. 2021;13:754123. PMC8587901, F11
Text mining of the figure suggests these Homo sapiens genes: TLR4, IL13, IL6, NOS2, EIF2AK3, ABCC8, PTGS2, ISYNA1, IRF6

Caption: Gliquidone affects LPS-stimulated neuroinflammatory responses in vitro and in vivo. In BV2 microglial cells and wild-type mice, gliquidone reduces LPS-stimulated microglial proinflammatory cytokine expression by modulating ERK-associated STAT3/NF-κB signaling in an NLRP3-dependent manner. In primary astrocytes, gliquidone selectively downregulates LPS-induced astrocytic proinflammatory cytokine expression by decreasing STAT3/NF-κB phosphorylation via an NLRP3-independent pathway. Accordingly, gliquidone may have therapeutic potential for neuroinflammation-related neurodegenerative diseases.
